Rwdd3 (MGI:MGI:1920420)
GO-CAM causal activity model. Organism: Mus musculus.

Annotated activities:
- Rwdd3 has no recorded molecular function [GO_REF:0000015]
- Rwdd3 acts causally upstream of or within positive regulation of hypoxia-inducible factor-1alpha signaling pathway [PMID 22009797]
Other statements:
- Rwdd3 has no recorded location [GO_REF:0000015]